Pathway figure: Nicotinamide adenine dinucleotide (NAD+) metabolism in plant cells
Paper: Regulation of Pyridine Nucleotide Metabolism During Tomato Fruit Development Through Transcript and Protein Profiling. Guillaume Decros, et al. Front Plant Sci. 2019;10:1201. PMC6798084, F1
Candidate Homo sapiens genes, from OCR of the figure and alias matching: GAPDH, PXN, NADK

Caption: Basics of nicotinamide adenine dinucleotide (NAD+) metabolism in plant cells. Biosynthesis and utilization of pyridine nucleotides (). Dot arrows represent transport between the different cellular organelles. Purple and blue arrows indicate de novo synthesis pathway of NAD+, and the recycling pathway, respectively. Pink arrows represent steps that are shared by these two synthesis pathways. Dashed red arrows indicate nicotinate metabolism. Indigo arrows show NAD(P)H damage and repair, which can be spontaneous or catalyzed by NAD(P)H-hydrate dehydratase and epimerase. AO, aspartate oxidase; ATP, adenosine triphosphate; cADPR(P), cyclic ADP-ribose (phosphate); cETC, chloroplastic electron transport chain; GAPDH, glyceraldehyde-3-phosphate dehydrogenase; mETC, mitochondrial electron transport chain; NaAD, nicotinic acid adenine dinucleotide; NADK, NAD kinase; NADP, NAD phosphate; NADPase, NADP phosphatase; NAD(P)HX, NAD(P)H hydrate; NaMN, nicotinic acid mononucleotide; NaMNAT, NaMN adenylyltransferase; NADS, NAD synthetase; NaGT, nicotinate N-glucosyltransferase; NaPT, nicotinate phosphoribosyltransferase; NDT, NAD+ transporter; NIC, nicotinamidase; NMT, nicotinate N-methyltransferase; PARP, poly-ADP-ribose polymerase; PXN, peroxisomal NAD carrier; QPT, quinolinate phosphoribosyltransferase; QS, quinolinate synthase; ROS, reactive oxygen species; TCA, tricarboxylic acid cycle.
